Relations of Homo sapiens PNMA8A in Comparative Toxicogenomics Database, through Pathway Commons
Pathway Commons computed the links between genes from records about chemicals. Many just mean that two genes share a chemical or a treatment in the cited papers.

PNMA8A has its expression controlled by NOG [PMID 27188386].
PNMA8A is affected by 17beta-estradiol [PMID 20660070]; 5-aza-2'-deoxycytidine [PMID 23300844]; Cuprizon [PMID 34122009]; FR900359 [PMID 37730182]; N(alpha)-methyl-L-tryptophan [PMID 31054353]; arsenite(3-) [PMID 23974009]; benzatropine [PMID 34122009]; benzo[a]pyrene [PMID 27901495, 30157460]; cisplatin [PMID 23300844, 27392435]; cyclosporin A [PMID 27989131]; dorsomorphin [PMID 27188386]; doxorubicin [PMID 29803840]; lead(0) [PMID 19921347, 28903495]; nickel atom [PMID 24768652, 25583101]; phenylmercury acetate [PMID 26272509, 27188386]; progesterone [PMID 20660070]; trichostatin A [PMID 24935251, 26272509, 27188386]; urethane [PMID 28818685]; valproic acid [PMID 23179753, 24935251, 26272509, 27188386, 29154799].